# AGO2
Type: protein
Organism: Homo sapiens
Identifier: Q9UKV8
Protein name: Protein argonaute-2

Curated causal relations that act on it:
- TNRC6B (Trinucleotide repeat-containing gene 6B protein) up-regulates the activity of AGO2 by binding.
  Evidence (PMID 17891150; in vitro): The assay showed that full-length TNRC6B binds full-length human AGO2. We have identified and molecularly dissected important sequence and structure features in the conserved Ago hooks of S. pombe Tas3 and human TNRC6B. The effect of Ago hook peptides from the shuttling P-body component TNRC6B in our miRNA-mediated translational repression assay (Fig. 5b), in particular, hints at a novel regulatory role of Ago hooks in miRNA-mediated gene repression mechanisms.
- PPP6C (Serine/threonine-protein phosphatase 6 catalytic subunit) up-regulates the activity of AGO2 by dephosphorylation at Ser831 (SAEGSHTsGQSNGRD), Thr830 (DSAEGSHtSGQSNGR), Ser828 (EHDSAEGsHTSGQSN), Ser824 (LVDKEHDsAEGSHTS), Ser834 (GSHTSGQsNGRDHQA).
  Evidence (PMID 28114302; Homo sapiens, HCT-116 cell): Our experiments demonstrated that target engagement by AGO2 stimulates its hierarchical, multi-site phosphorylation by CSNK1A1 on a series of highly conserved residues (S824-S834).Although this impairs target binding, dephosphorylation by ANKRD52-PPP6C allows AGO2 to engage new targets. Inactivation of this cycle strongly inhibits global miRNA-mediated repression.
- AKT3 (RAC-gamma serine/threonine-protein kinase) up-regulates AGO2 by phosphorylation at Ser387 (SKLMRSAsFNTDPYV).
  Evidence (PMID 23603119; Homo sapiens): Phosphorylation of argonaute 2 at serine-387 facilitates its localization to processing bodies. , akt3-mediated phosphorylation of ago2 is a molecular switch between target mrna cleavage and translational repression activities of ago2
  Evidence (PMID 18476811; Homo sapiens): Phosphorylation of argonaute 2 at serine-387 facilitates its localization to processing bodies, akt3-mediated phosphorylation of ago2 is a molecular switch between target mrna cleavage and translational repression activities of ago2
- EGFR (Epidermal growth factor receptor) up-regulates the activity of AGO2 by phosphorylation at Tyr393 (ASFNTDPyVREFGIM).
  Evidence (PMID 25137592; Homo sapiens): Furthermore, AGO2 function is directly modulated by EGFR signaling in ERalpha negative breast cancer under states of hypoxic stress. Here, EGFR can directly bind and phosphorylate residue Y393 of AGO2[ xref ].
- MAPKAPK2 (MAP kinase-activated protein kinase 2) up-regulates AGO2 by phosphorylation at Ser387 (SKLMRSAsFNTDPYV).
  Evidence (PMID 20626350; Homo sapiens): Mk2 was found to phopsphorylate in vitro the ago2 protein in ser387, which was identified as the major ago2 phosphorylation site in cells.and mutation of ser387 to alanineimpairsago2 localization to therna-containing granules termedprocessing bodies
- PTPN1 (Tyrosine-protein phosphatase non-receptor type 1) down-regulates the activity of AGO2 by dephosphorylation at Tyr393 (ASFNTDPyVREFGIM).
  Evidence (PMID 25175024; Homo sapiens): Taken together, our results indicate that Tyr 393 of AGO2 is hyperphosphorylated in response to PTP1B inactivation and may contribute to H-RAS V12 -induced development of senescence. We identified phospho-Tyr 393 of argonaute 2 (AGO2) as a direct substrate of PTP1B.
- CSNK1A1 (Casein kinase I isoform alpha) down-regulates the activity of AGO2 by phosphorylation at Thr830 (DSAEGSHtSGQSNGR), Ser824 (LVDKEHDsAEGSHTS), Ser828 (EHDSAEGsHTSGQSN), Ser831 (SAEGSHTsGQSNGRD), Ser834 (GSHTSGQsNGRDHQA).
  Evidence (PMID 28114302; Homo sapiens, HCT-116 cell): Our experiments demonstrated that target engagement by AGO2 stimulates its hierarchical, multi-site phosphorylation by CSNK1A1 on a series of highly conserved residues (S824-S834).Although this impairs target binding, dephosphorylation by ANKRD52-PPP6C allows AGO2 to engage new targets. Inactivation of this cycle strongly inhibits global miRNA-mediated repression.
  Evidence (PMID 28114302; Homo sapiens): A secondary genome-wide screen revealed CSNK1A1 as the kinase that phosphorylates AGO2 on these sites.